14 reactions in ModelSEED biochemistry, ordered through shared intermediates.

1. RXN-4721.c (rxn23976): Zeatin + UDP-GLUCOSE <=> UDP + H+ + trans-zeatin-7-N-glucoside. EC 2.4.1.-; dG'0 -2.1 +/- 0.5 kcal/mol (eQuilibrator)
2. RXN-4721.c.metaexp.CPD-12575 (rxn23977): UDP-glucose + Zeatin <=> UDP + H+ + trans-zeatin-7-N-glucoside. EC 2.4.1.-; dG'0 -1.4 +/- 0.6 kcal/mol (eQuilibrator)
3. RXN-4724.c (rxn23981): Dihydrozeatin + UDP-GLUCOSE <=> UDP + H+ + dihydrozeatin-7-N-glucose. EC 2.4.1.-; dG'0 -2.1 +/- 0.5 kcal/mol (eQuilibrator)
4. RXN-4724.c.metaexp.CPD-12575 (rxn23982): UDP-glucose + Dihydrozeatin <=> UDP + H+ + dihydrozeatin-7-N-glucose. EC 2.4.1.-; dG'0 -1.4 +/- 0.6 kcal/mol (eQuilibrator)
5. RXN-4727.c (rxn23986): N6-Dimethylallyladenine + UDP-GLUCOSE <=> UDP + H+ + isopentenyladenine-7-N-glucoside. EC 2.4.1.-; dG'0 -2.1 +/- 0.5 kcal/mol (eQuilibrator)
6. RXN-4727.c.metaexp.CPD-12575 (rxn23987): UDP-glucose + N6-Dimethylallyladenine <=> UDP + H+ + isopentenyladenine-7-N-glucoside. EC 2.4.1.-; dG'0 -1.4 +/- 0.6 kcal/mol (eQuilibrator)
7. RXN-4729.c (rxn23990): N-Benzyladenine + UDP-GLUCOSE <=> UDP + H+ + benzyladenine-7-N-glucoside. EC 2.4.1.-; dG'0 -2.1 +/- 0.5 kcal/mol (eQuilibrator)
8. RXN-4729.c.metaexp.CPD-12575 (rxn23991): UDP-glucose + N-Benzyladenine <=> UDP + H+ + benzyladenine-7-N-glucoside. EC 2.4.1.-; dG'0 -1.4 +/- 0.6 kcal/mol (eQuilibrator)
9. RXN-4731.c (rxn23994): Kinetin + UDP-GLUCOSE <=> UDP + H+ + kinetin-7-N-glucoside. EC 2.4.1.-; dG'0 -2.1 +/- 0.5 kcal/mol (eQuilibrator)
10. RXN-4731.c.metaexp.CPD-12575 (rxn23995): UDP-glucose + Kinetin <=> UDP + H+ + kinetin-7-N-glucoside. EC 2.4.1.-; dG'0 -1.4 +/- 0.6 kcal/mol (eQuilibrator)
11. RXN-4733.c (rxn23998): cis-Zeatin + UDP-GLUCOSE <=> UDP + H+ + cis-zeatin-7-N-glucoside. EC 2.4.1.-; dG'0 -2.1 +/- 0.5 kcal/mol (eQuilibrator)
12. RXN-4733.c.metaexp.CPD-12575 (rxn23999): UDP-glucose + cis-Zeatin <=> UDP + H+ + cis-zeatin-7-N-glucoside. EC 2.4.1.-; dG'0 -1.4 +/- 0.6 kcal/mol (eQuilibrator)
13. RXN-4736.c (rxn24003): O-beta-D-Glucosylzeatin + UDP-GLUCOSE <=> UDP + H+ + trans-zeatin-O-glucoside-7-N-glucoside. EC 2.4.1.-; dG'0 -2.1 +/- 0.5 kcal/mol (eQuilibrator)
14. RXN-4736.c.metaexp.CPD-12575 (rxn24004): UDP-glucose + O-beta-D-Glucosylzeatin <=> UDP + H+ + trans-zeatin-O-glucoside-7-N-glucoside. EC 2.4.1.-; dG'0 -1.4 +/- 0.6 kcal/mol (eQuilibrator)

These steps belong to the MetaCyc pathway cytokinins 7-N-glucoside biosynthesis.
Classes: Cytokinin Biosynthesis; Plant Hormone Biosynthesis; Hormone Biosynthesis; Metabolic Clusters